# FKBP14
Organism: Homo sapiens

Complexes listed under this subunit:
FKBP14 x10 [PDB; PDB:4msp, PDB:4dip]